Organism: Homo sapiens
Modification: phosphorylation

Substrates and sites (the sources may list a subunit or partner of the modifying enzyme):
PREB: Tyr10 [PhosphoSite, SIGNOR; PMID 31227593]

Enzyme: LTK
Protein name: Leukocyte tyrosine kinase receptor